Relations of Homo sapiens PRKG2 in INOH, through Pathway Commons
The pairs below are inferred automatically from reactions and complexes. Any citations are for those, not for the pair itself. Where INOH names a whole class, such as kinases, every member is listed, tested or not.

PRKG2 changes the state of AKT1 [PMID 13678960, 15996891, 16303314]; AKT2 [PMID 13678960, 15996891, 16303314]; AKT3 [PMID 13678960, 15996891, 16303314].
PRKG2 controls phosphorylation of AKT1 [PMID 15996891, 16303314]; AKT2 [PMID 15996891, 16303314]; AKT3 [PMID 15996891, 16303314].